Traf3: innate immunity interactions
Curated in InnateDB. Organism: Mus musculus.

Dok3 physically associates with Traf3 (physical association). coimmunoprecipitation, macrophage, bone marrow, PMID 24929003
Traf1, Traf2 and Traf3 physically associate with Cd40 (physical association). anti bait coimmunoprecipitation, B cell, B-lymphoma cell line, PMID 20614026